Possible Homo sapiens genes, matched automatically to the figure's text: ASPRV1, GATA4, GTF2H1, SQSTM1, KHDRBS1, NUP62, DCTN4, B3GNT2, MAP1LC3A

Caption: Selective autophagy in cancer. (a) Cellular senescence is a barrier to tumorigenesis and selective autophagy explains the conflicting reports about the role of autophagy in senescence. Normal proliferating cells basally degrade the pro-senescence transcription factor GATA4 via p62 selective autophagy. The molecular details of the GATA4-p62 interaction and its regulation are currently unclear. (b) Upon oncogene-induced stress, the GATA4-p62 interaction is abrogated by an unknown mechanism thereby stabilizing GATA4. (c) GATA4 translocates to the nucleus where it activates a senescence transcriptional program as well as a senescence associated secretory phenotype (SASP) transcriptional program. General autophagy is also stimulated at this time and is required to drive senescence. This pathway clarifies the apparent paradox in the literature that autophagy can suppress senescence (basal selective autophagy of GATA4) and promote senescence (autophagy is required to support senescence phenotype). (d) Basally, Lamin B1 binds nuclear LC3 and chromatin but is not targeted for autophagic degradation. (e) Upon oncogene-induced stress, Lamin B1 is autophagocytosed with bound chromatin to mediate nuclear lamina selective autophagy contributing to a senescence phenotype and thereby tumor suppression.
Paper: Mechanisms of selective autophagy in normal physiology and cancer. Joseph D. Mancias, et al. J Mol Biol. ;428(9 Pt A):1659-1680. PMC4846542, F4
Pathway figure: Selective autophagy in cancer
